Reaction: NADH + Phellandral = (-)-menthol + NAD(+)
Not balanced or not checked.
Compounds:
- NADH (MNXM10; chebi:57945), C21H27N7O14P2, charge -2, SMILES NC(=O)C1=CN([C@@H]2O[C@H](COP(=O)([O-])OP(=O)([O-])OC[C@H]3O[C@@H](N4C=NC5=C4N=CN=C5N)[C@H](O)[C@@H]3O)[C@@H](O)[C@H]2O)C=CC1
- Phellandral (MNXM74856; chebi:167401), C10H16O, charge 0, SMILES CC(C)C1CC=C(C=O)CC1
- (-)-menthol (MNXM1346; chebi:15409), C10H20O, charge 0, SMILES CC(C)[C@@H]1CC[C@@H](C)C[C@H]1O
- NAD(+) (MNXM8; chebi:57540), C21H26N7O14P2, charge -1, SMILES NC(=O)C1=CC=C[N+]([C@@H]2O[C@H](COP(=O)([O-])OP(=O)([O-])OC[C@H]3O[C@@H](N4C=NC5=C4N=CN=C5N)[C@H](O)[C@@H]3O)[C@@H](O)[C@H]2O)=C1

The same reaction in each source database:
- ModelSEED: NAD + L-Menthol = NADH + 3 H+ + 4-isopropylcyclohexenecarbaldehyde

Names: alcohol dehydrogenase [NAD(P)+]; ALCOHOL-DEHYDROGENASE-NADP+-RXN.c.metaexp.--MENTHOL_CPD-12467_NAD_NADH; alcohol dehydrogenase [NAD(P)]; alcohol:NAD(P)+ oxidoreductase; aldehyde reductase (NADPH/NADH); retinal reductase; alcohol dehydrogenase [NAD(P)(+)]
EC numbers: 1.1.1.71 (alcohol dehydrogenase [NAD(P)(+)])
Source identifiers: ModelSEED rxn35700
MetaNetX MNXR181038
